Automatic matches of the figure's words to Homo sapiens gene names (unchecked): CRH, TPH1, TPH2

Caption: Mechanisms by which the gut microbiota mediates stress and depression: Neurotransmitter, Immune, and Endocrine Pathways. Note: The figure illustrates the mechanism of action of the gut microbiota between stress and depression, which is mediated by three key pathways: neurotransmitter, immune, and endocrine. (1) Neurotransmitter pathway: TRP in the gut is involved in the synthesis of 5-HT under the action of the TPH1 enzyme. Bifidobacterium, Clostridium ramosum and others regulate TPH1. Intestinal 5-HT affects the central TPH2 enzyme through the blood–brain barrier, ultimately influencing the level of 5-HT in the brain and regulating emotions, and abnormalities in this protein can lead to depressive behavior. (2) Immune pathway: Dysbiosis triggers intestinal barrier disruption, and endotoxin translocation leads to systemic inflammation. Proinflammatory factors (such as IFN-γ and TNF-α) induce neuroinflammation, whereas anti-inflammatory substances such as SCFAs (such as butyric acid) exert anti-inflammatory effects. Histamine (a microbial metabolite) activates H1/H3 receptors, exacerbating inflammation. Chronic inflammation activates microglia, ultimately leading to depressive symptoms. (3) Endocrine pathway: Gut microbes regulate enteroendocrine cells, affecting the secretion of hormones such as CRH, ACTH, and cortisol. Dysbiosis leads to neuroendocrine disorders, overactivation of the HPA axis, increased cortisol levels, triggering a stress response, and ultimately leading to depressive behavior. The figure clearly shows the interactions of key substances and links in each pathway, revealing the complex mediating mechanisms of the gut microbiota in the stress–depression association. (The red arrow signifies an upward trend, whereas the blue arrow denotes a downward trend.)
Paper: Plateau Environment, Gut Microbiota, and Depression: A Possible Concealed Connection?. Yajun Qiao, et al. Curr Issues Mol Biol. 2025 Jul;47(7). PMC12293327, F2
Pathway figure: Mechanisms by which the gut microbiota mediates stress and depression: Neurotransmitter, Immune, and Endocrine Pathways
